Pathway figure: Lignin biosynthetic pathway
Paper: Simultaneous Down-Regulation of Caffeic/5-Hydroxy Ferulic Acid-O-Methyltransferase I and Cinnamoyl-Coenzyme A Reductase in the Progeny from a  Cross between Tobacco Lines Homozygous for Each Transgene. Consequences for Plant Development and Lignin Synthesis. Gaelle Pinçon, et al. Plant Physiol. 2001 May;126(1):145-155. PMC102289, F1

Caption: Lignin biosynthetic pathway. CCR, Cinnamoyl-coenzyme A (CoA) reductase. Caffeic acid/5-OH ferulic acid O-methyltransferase (COMT I) catalyzes the second step of methylation as deduced by the analysis of transgenic tobacco inhibited for this enzyme (), but in vitro studies indicate that COMT I may use 5-OH ferulic acid as well as its CoA, aldehyde, and alcohol derivatives (; ; ).
